Ozone (part 22 of 32)
Mus musculus, Comparative Toxicogenomics Database, MeSH D010126

- [Air Pollutants results in increased abundance of Ozone] which results in increased expression of PDK3 mRNA (PMID 34911549)
- [Air Pollutants results in increased abundance of [Ozone co-treated with Soot]] which results in decreased expression of PDK4 mRNA (PMID 34911549)
- pyrazolanthrone inhibits the reaction [Ozone results in increased expression of PDK4 mRNA] (PMID 17460151)
- [Air Pollutants results in increased abundance of Ozone] which results in decreased expression of PDPK1 mRNA (PMID 27106289)
- [Air Pollutants results in increased abundance of Ozone] which results in increased expression of PDPN mRNA (PMID 34911549)
- [Air Pollutants results in increased abundance of [Ozone co-treated with Soot]] which results in increased expression of PDSS1 mRNA (PMID 34911549)
- [Air Pollutants results in increased abundance of [Ozone co-treated with Soot]] which results in decreased expression of PDZD2 mRNA (PMID 34911549)
- [Air Pollutants results in increased abundance of Ozone] which results in decreased expression of PDZD2 mRNA (PMID 34911549)
- [Air Pollutants results in increased abundance of Ozone] which results in decreased expression of PDZK1IP1 mRNA (PMID 34911549)
- [Air Pollutants results in increased abundance of [Ozone co-treated with Soot]] which results in decreased expression of PEAR1 mRNA (PMID 34911549)
- [Air Pollutants results in increased abundance of Ozone] which results in decreased expression of PEAR1 mRNA (PMID 34911549)
- [Air Pollutants results in increased abundance of [Ozone co-treated with Soot]] which results in increased expression of PEBP1 mRNA (PMID 34911549)
- [Air Pollutants results in increased abundance of [Ozone co-treated with Soot]] which results in decreased expression of PECAM1 mRNA (PMID 34911549)
- [Air Pollutants results in increased abundance of Ozone] which results in decreased expression of PECAM1 mRNA (PMID 34911549)
- [Air Pollutants results in increased abundance of [Ozone co-treated with Soot]] which results in decreased expression of PEG3 mRNA (PMID 34911549)
- [Air Pollutants results in increased abundance of Ozone] which results in decreased expression of PEG3 mRNA (PMID 34911549)
- [Air Pollutants results in increased abundance of [Ozone co-treated with Soot]] which results in increased expression of PEPD mRNA (PMID 34911549)
- [Air Pollutants results in increased abundance of [Ozone co-treated with Soot]] which results in decreased expression of PER1 mRNA (PMID 34911549)
- [Air Pollutants results in increased abundance of Ozone] which results in decreased expression of PER1 mRNA (PMID 34911549)
- [Air Pollutants results in increased abundance of [Ozone co-treated with Soot]] which results in increased expression of PER2 mRNA (PMID 34911549)
- [Air Pollutants results in increased abundance of Ozone] which results in increased expression of PER2 mRNA (PMID 34911549)
- [Air Pollutants results in increased abundance of [Ozone co-treated with Soot]] which results in decreased expression of PERM1 mRNA (PMID 34911549)
- [Air Pollutants results in increased abundance of [Ozone co-treated with Soot]] which results in increased expression of PERP mRNA (PMID 34911549)
- [Air Pollutants results in increased abundance of Ozone] which results in decreased expression of PF4 mRNA (PMID 34911549)
- [Air Pollutants results in increased abundance of [Ozone co-treated with Soot]] which results in increased expression of PFDN1 mRNA (PMID 34911549)
- [Air Pollutants results in increased abundance of Ozone] which results in increased expression of PFDN1 mRNA (PMID 34911549)
- [Air Pollutants results in increased abundance of [Ozone co-treated with Soot]] which results in increased expression of PFDN4 mRNA (PMID 34911549)
- [Air Pollutants results in increased abundance of [Ozone co-treated with Soot]] which results in decreased expression of PFKFB3 mRNA (PMID 34911549)
- [Air Pollutants results in increased abundance of Ozone] which results in decreased expression of PFKFB3 mRNA (PMID 34911549)
- [Air Pollutants results in increased abundance of Ozone] which results in increased expression of PFKFB3 mRNA (PMID 27106289)
- [Air Pollutants results in increased abundance of Ozone] which results in decreased expression of PFKFB4 mRNA (PMID 34911549)
- [Air Pollutants results in increased abundance of [Ozone co-treated with Soot]] which results in increased expression of PFN1 mRNA (PMID 34911549)
- [Air Pollutants results in increased abundance of [Ozone co-treated with Soot]] which results in increased expression of PFN4 mRNA (PMID 34911549)
- [Air Pollutants results in increased abundance of Ozone] which results in increased expression of PFN4 mRNA (PMID 34911549)
- [Air Pollutants results in increased abundance of [Ozone co-treated with Soot]] which results in increased expression of PGAM1 mRNA (PMID 34911549)
- [Air Pollutants results in increased abundance of [Ozone co-treated with Soot]] which results in decreased expression of PGAP6 mRNA (PMID 34911549)
- [Air Pollutants results in increased abundance of [Ozone co-treated with Soot]] which results in increased expression of PGBD5 mRNA (PMID 34911549)
- [Air Pollutants results in increased abundance of [Ozone co-treated with Soot]] which results in increased expression of PGC mRNA (PMID 34911549)
- [Air Pollutants results in increased abundance of Ozone] which results in increased expression of PGC mRNA (PMID 34911549)
- [Air Pollutants results in increased abundance of [Ozone co-treated with Soot]] which results in increased expression of PGF mRNA (PMID 34911549)
- [Air Pollutants results in increased abundance of [Ozone co-treated with Soot]] which results in increased expression of PGK1 mRNA (PMID 34911549)
- [Air Pollutants results in increased abundance of [Ozone co-treated with Soot]] which results in increased expression of PGLYRP1 mRNA (PMID 34911549)
- [Air Pollutants results in increased abundance of Ozone] which results in increased expression of PGM1 mRNA (PMID 34911549)
- [Air Pollutants results in increased abundance of [Ozone co-treated with Soot]] which results in increased expression of PGM3 mRNA (PMID 34911549)
- [Air Pollutants results in increased abundance of Ozone] which results in increased expression of PGM3 mRNA (PMID 34911549)
- [Air Pollutants results in increased abundance of [Ozone co-treated with Soot]] which results in decreased expression of PGM5 mRNA (PMID 34911549)
- [Air Pollutants results in increased abundance of Ozone] which results in decreased expression of PGM5 mRNA (PMID 27106289)
- [Air Pollutants results in increased abundance of [Ozone co-treated with Soot]] which results in decreased expression of PGR mRNA (PMID 34911549)
- [Air Pollutants results in increased abundance of [Ozone co-treated with Soot]] which results in decreased expression of PHF1 mRNA (PMID 34911549)
- [Air Pollutants results in increased abundance of [Ozone co-treated with Soot]] which results in decreased expression of PHF11B mRNA (PMID 34911549)
- [Air Pollutants results in increased abundance of Ozone] which results in decreased expression of PHF11B mRNA (PMID 34911549)
- [Air Pollutants results in increased abundance of [Ozone co-treated with Soot]] which results in increased expression of PHF19 mRNA (PMID 34911549)
- [Air Pollutants results in increased abundance of Ozone] which results in increased expression of PHF19 mRNA (PMID 34911549)
- [Air Pollutants results in increased abundance of [Ozone co-treated with Soot]] which results in decreased expression of PHF24 mRNA (PMID 34911549)
- [Air Pollutants results in increased abundance of [Ozone co-treated with Soot]] which results in increased expression of PHGR1 mRNA (PMID 34911549)
- [Air Pollutants results in increased abundance of Ozone] which results in increased expression of PHGR1 mRNA (PMID 27106289, 34911549)
- [Air Pollutants results in increased abundance of Ozone] which results in increased expression of PHKA2 mRNA (PMID 34911549)
- [Air Pollutants results in increased abundance of Ozone] which results in increased expression of PHKB mRNA (PMID 27106289)
- [Air Pollutants results in increased abundance of [Ozone co-treated with Soot]] which results in increased expression of PHLDA1 mRNA (PMID 34911549)
- [Air Pollutants results in increased abundance of Ozone] which results in increased expression of PHLDA1 mRNA (PMID 34911549)
- [Air Pollutants results in increased abundance of [Ozone co-treated with Soot]] which results in increased expression of PHLDA2 mRNA (PMID 34911549)
- [Air Pollutants results in increased abundance of [Ozone co-treated with Soot]] which results in decreased expression of PHLDB1 mRNA (PMID 34911549)
- [Air Pollutants results in increased abundance of Ozone] which results in decreased expression of PHLDB1 mRNA (PMID 34911549)
- [Air Pollutants results in increased abundance of [Ozone co-treated with Soot]] which results in decreased expression of PHLPP1 mRNA (PMID 34911549)
- [Air Pollutants results in increased abundance of Ozone] which results in decreased expression of PHOX2A mRNA (PMID 27106289)
- [Air Pollutants results in increased abundance of [Ozone co-treated with Soot]] which results in increased expression of PHYH mRNA (PMID 34911549)
- [Air Pollutants results in increased abundance of [Ozone co-treated with Soot]] which results in decreased expression of PHYHD1 mRNA (PMID 34911549)
- [Air Pollutants results in increased abundance of Ozone] which results in decreased expression of PHYHD1 mRNA (PMID 34911549)
- [Air Pollutants results in increased abundance of Ozone] which results in increased expression of PI15 mRNA (PMID 34911549)
- [Air Pollutants results in increased abundance of [Ozone co-treated with Soot]] which results in increased expression of PI4K2B mRNA (PMID 34911549)
- [Air Pollutants results in increased abundance of Ozone] which results in increased expression of PI4K2B mRNA (PMID 34911549)
- [Air Pollutants results in increased abundance of [Ozone co-treated with Soot]] which results in decreased expression of PIAS3 mRNA (PMID 34911549)
- [Air Pollutants results in increased abundance of [Ozone co-treated with Soot]] which results in decreased expression of PID1 mRNA (PMID 34911549)
- [Air Pollutants results in increased abundance of [Ozone co-treated with Soot]] which results in increased expression of PIDD1 mRNA (PMID 34911549)
- [Air Pollutants results in increased abundance of Ozone] which results in increased expression of PIDD1 mRNA (PMID 34911549)
- [Air Pollutants results in increased abundance of [Ozone co-treated with Soot]] which results in increased expression of PIERCE2 mRNA (PMID 34911549)
- [Air Pollutants results in increased abundance of [Ozone co-treated with Soot]] which results in decreased expression of PIEZO2 mRNA (PMID 34911549)
- [Air Pollutants results in increased abundance of Ozone] which results in decreased expression of PIEZO2 mRNA (PMID 34911549)
- [Air Pollutants results in increased abundance of [Ozone co-treated with Soot]] which results in increased expression of PIF1 mRNA (PMID 34911549)
- [Air Pollutants results in increased abundance of Ozone] which results in increased expression of PIF1 mRNA (PMID 34911549)
- [Air Pollutants results in increased abundance of Ozone] which results in increased expression of PIGB mRNA (PMID 34911549)
- [Air Pollutants results in increased abundance of [Ozone co-treated with Soot]] which results in increased expression of PIGF mRNA (PMID 34911549)
- [Air Pollutants results in increased abundance of Ozone] which results in increased expression of PIGN mRNA (PMID 34911549)
- [Air Pollutants results in increased abundance of [Ozone co-treated with Soot]] which results in increased expression of PIGR mRNA (PMID 34911549)
- [Air Pollutants results in increased abundance of Ozone] which results in increased expression of PIGR mRNA (PMID 34911549)
- [Air Pollutants results in increased abundance of [Ozone co-treated with Soot]] which results in increased expression of PIGS mRNA (PMID 34911549)
- [Air Pollutants results in increased abundance of [Ozone co-treated with Soot]] which results in increased expression of PIGU mRNA (PMID 34911549)
- [Air Pollutants results in increased abundance of [Ozone co-treated with Soot]] which results in increased expression of PIH1D2 mRNA (PMID 34911549)
- [Air Pollutants results in increased abundance of [Ozone co-treated with Soot]] which results in decreased expression of PIK3AP1 mRNA (PMID 34911549)
- [Air Pollutants results in increased abundance of [Ozone co-treated with Soot]] which results in decreased expression of PIK3CD mRNA (PMID 34911549)
- [Air Pollutants results in increased abundance of Ozone] which results in decreased expression of PIK3CD mRNA (PMID 34911549)
- [Air Pollutants results in increased abundance of Ozone] which results in decreased expression of PIK3IP1 mRNA (PMID 27106289)
- [Air Pollutants results in increased abundance of [Ozone co-treated with Soot]] which results in decreased expression of PIK3R1 mRNA (PMID 34911549)
- [Air Pollutants results in increased abundance of [Ozone co-treated with Soot]] which results in decreased expression of PIK3R5 mRNA (PMID 34911549)
- [Air Pollutants results in increased abundance of [Ozone co-treated with Soot]] which results in increased expression of PILRA mRNA (PMID 34911549)
- [Air Pollutants results in increased abundance of Ozone] which results in increased expression of PILRA mRNA (PMID 34911549)
- [Air Pollutants results in increased abundance of [Ozone co-treated with Soot]] which results in increased expression of PIM2 mRNA (PMID 34911549)
- [Air Pollutants results in increased abundance of [Ozone co-treated with Soot]] which results in decreased expression of PIM3 mRNA (PMID 34911549)
- [Air Pollutants results in increased abundance of Ozone] which results in decreased expression of PIM3 mRNA (PMID 34911549)
- [Air Pollutants results in increased abundance of [Ozone co-treated with Soot]] which results in increased expression of PIMREG mRNA (PMID 34911549)
- [Air Pollutants results in increased abundance of Ozone] which results in increased expression of PIMREG mRNA (PMID 34911549)
- 3-(4-t-butylphenyl)-N-(2,3-dihydrobenzo(b)(1,4)dioxin-6-yl)acrylamide inhibits the reaction [Ozone results in decreased expression of PINK1 protein] (PMID 35928613)
- A 967079 inhibits the reaction [Ozone results in decreased expression of PINK1 protein] (PMID 35928613)
- [Air Pollutants results in increased abundance of Ozone] which results in decreased expression of PINK1 mRNA (PMID 34911549)
- [Air Pollutants results in increased abundance of [Ozone co-treated with Soot]] which results in increased expression of PINX1 mRNA (PMID 34911549)
- [Air Pollutants results in increased abundance of [Ozone co-treated with Soot]] which results in decreased expression of PIP5K1C mRNA (PMID 34911549)
- [Air Pollutants results in increased abundance of [Ozone co-treated with Soot]] which results in increased expression of PIRA2 mRNA (PMID 34911549)
- [Air Pollutants results in increased abundance of Ozone] which results in increased expression of PIRA2 mRNA (PMID 34911549)
- [Air Pollutants results in increased abundance of [Ozone co-treated with Soot]] which results in decreased expression of PITPNC1 mRNA (PMID 34911549)
- [Air Pollutants results in increased abundance of Ozone] which results in decreased expression of PITPNM3 mRNA (PMID 27106289)
- [Air Pollutants results in increased abundance of [Ozone co-treated with Soot]] which results in increased expression of PIWIL4 mRNA (PMID 34911549)
- [Air Pollutants results in increased abundance of Ozone] which results in increased expression of PIWIL4 mRNA (PMID 34911549)
- [Air Pollutants results in increased abundance of Ozone] which results in decreased expression of PKD1L2 mRNA (PMID 27106289)
- [Air Pollutants results in increased abundance of [Ozone co-treated with Soot]] which results in decreased expression of PKD2 mRNA (PMID 34911549)
- [Air Pollutants results in increased abundance of [Ozone co-treated with Soot]] which results in increased expression of PKHD1 mRNA (PMID 34911549)
- [Air Pollutants results in increased abundance of Ozone] which results in increased expression of PKHD1 mRNA (PMID 34911549)
- [Air Pollutants results in increased abundance of Ozone] which results in decreased expression of PKHD1L1 mRNA (PMID 27106289)
- [Air Pollutants results in increased abundance of [Ozone co-treated with Soot]] which results in decreased expression of PKIA mRNA (PMID 34911549)
- [Air Pollutants results in increased abundance of [Ozone co-treated with Soot]] which results in increased expression of PKM mRNA (PMID 34911549)
- [Air Pollutants results in increased abundance of Ozone] which results in increased expression of PKM mRNA (PMID 34911549)
- [Air Pollutants results in increased abundance of [Ozone co-treated with Soot]] which results in increased expression of PKMYT1 mRNA (PMID 34911549)
- [Air Pollutants results in increased abundance of Ozone] which results in increased expression of PKMYT1 mRNA (PMID 34911549)
- [Air Pollutants results in increased abundance of [Ozone co-treated with Soot]] which results in decreased expression of PKN1 mRNA (PMID 34911549)
- [Air Pollutants results in increased abundance of [Ozone co-treated with Soot]] which results in decreased expression of PKN3 mRNA (PMID 34911549)
- [Air Pollutants results in increased abundance of [Ozone co-treated with Soot]] which results in decreased expression of PKNOX2 mRNA (PMID 34911549)
- [Air Pollutants results in increased abundance of Ozone] which results in increased expression of PLA1A mRNA (PMID 27106289, 34911549)
- [Air Pollutants results in increased abundance of Ozone] which results in decreased expression of PLA2G12A mRNA (PMID 34911549)
- [Air Pollutants results in increased abundance of [Ozone co-treated with Soot]] which results in decreased expression of PLA2G2D mRNA (PMID 34911549)
- [Air Pollutants results in increased abundance of Ozone] which results in decreased expression of PLA2G2D mRNA (PMID 34911549)
- SOD1 protein inhibits the reaction [Ozone results in increased expression of PLA2G4A protein] (PMID 12855403)
- [Air Pollutants results in increased abundance of [Ozone co-treated with Soot]] which results in increased expression of PLA2G4C mRNA (PMID 34911549)
- [Air Pollutants results in increased abundance of Ozone] which results in increased expression of PLA2G4C mRNA (PMID 34911549)
- [Air Pollutants results in increased abundance of [Ozone co-treated with Soot]] which results in increased expression of PLA2G4F mRNA (PMID 34911549)
- [Air Pollutants results in increased abundance of Ozone] which results in increased expression of PLA2G4F mRNA (PMID 34911549)
- [Air Pollutants results in increased abundance of [Ozone co-treated with Soot]] which results in increased expression of PLA2G6 mRNA (PMID 34911549)
- [Air Pollutants results in increased abundance of Ozone] which results in increased expression of PLA2G6 mRNA (PMID 34911549)
- [Air Pollutants results in increased abundance of [Ozone co-treated with Soot]] which results in decreased expression of PLA2G7 mRNA (PMID 34911549)
- [Air Pollutants results in increased abundance of [Ozone co-treated with Soot]] which results in decreased expression of PLA2R1 mRNA (PMID 34911549)
- [Air Pollutants results in increased abundance of Ozone] which results in decreased expression of PLA2R1 mRNA (PMID 27106289)
- [Air Pollutants results in increased abundance of [Ozone co-treated with Soot]] which results in decreased expression of PLAC8 mRNA (PMID 34911549)
- [Air Pollutants results in increased abundance of Ozone] which results in decreased expression of PLAC8 mRNA (PMID 34911549)
- [Air Pollutants results in increased abundance of Ozone] which results in decreased expression of PLAC9 mRNA (PMID 34911549)
- [Air Pollutants results in increased abundance of [Ozone co-treated with Soot]] which results in decreased expression of PLBD1 mRNA (PMID 34911549)
- [Air Pollutants results in increased abundance of Ozone] which results in decreased expression of PLBD1 mRNA (PMID 34911549)
- [Air Pollutants results in increased abundance of [Ozone co-treated with Soot]] which results in decreased expression of PLCB1 mRNA (PMID 34911549)
- [Air Pollutants results in increased abundance of Ozone] which results in decreased expression of PLCB1 mRNA (PMID 34911549)
- [Air Pollutants results in increased abundance of [Ozone co-treated with Soot]] which results in decreased expression of PLCE1 mRNA (PMID 34911549)
- [Air Pollutants results in increased abundance of [Ozone co-treated with Soot]] which results in decreased expression of PLCG1 mRNA (PMID 34911549)
- [Air Pollutants results in increased abundance of [Ozone co-treated with Soot]] which results in decreased expression of PLCG2 mRNA (PMID 34911549)
- [Air Pollutants results in increased abundance of [Ozone co-treated with Soot]] which results in increased expression of PLCH1 mRNA (PMID 34911549)
- [Air Pollutants results in increased abundance of [Ozone co-treated with Soot]] which results in decreased expression of PLCL1 mRNA (PMID 34911549)
- [Air Pollutants results in increased abundance of [Ozone co-treated with Soot]] which results in decreased expression of PLCL2 mRNA (PMID 34911549)
- [Air Pollutants results in increased abundance of Ozone] which results in decreased expression of PLCL2 mRNA (PMID 34911549)
- [Air Pollutants results in increased abundance of [Ozone co-treated with Soot]] which results in decreased expression of PLD4 mRNA (PMID 34911549)
- [Air Pollutants results in increased abundance of [Ozone co-treated with Soot]] which results in increased expression of PLEK2 mRNA (PMID 34911549)
- [Air Pollutants results in increased abundance of Ozone] which results in increased expression of PLEK2 mRNA (PMID 34911549)
- [Air Pollutants results in increased abundance of [Ozone co-treated with Soot]] which results in decreased expression of PLEKHA6 mRNA (PMID 34911549)
- [Air Pollutants results in increased abundance of Ozone] which results in decreased expression of PLEKHA6 mRNA (PMID 34911549)
- [Air Pollutants results in increased abundance of Ozone] which results in increased expression of PLEKHA7 mRNA (PMID 34911549)
- [Air Pollutants results in increased abundance of [Ozone co-treated with Soot]] which results in increased expression of PLEKHB2 mRNA (PMID 34911549)
- [Air Pollutants results in increased abundance of Ozone] which results in increased expression of PLEKHG1 mRNA (PMID 27106289)
- [Air Pollutants results in increased abundance of [Ozone co-treated with Soot]] which results in decreased expression of PLEKHG5 mRNA (PMID 34911549)
- [Air Pollutants results in increased abundance of Ozone] which results in increased expression of PLEKHH1 mRNA (PMID 27106289)
- [Air Pollutants results in increased abundance of Ozone] which results in increased expression of PLEKHM2 mRNA (PMID 34911549)
- [Air Pollutants results in increased abundance of Ozone] which results in increased expression of PLET1 mRNA (PMID 34911549)
- [Air Pollutants results in increased abundance of [Ozone co-treated with Soot]] which results in increased expression of PLK1 mRNA (PMID 34911549)
- [Air Pollutants results in increased abundance of Ozone] which results in increased expression of PLK1 mRNA (PMID 27106289, 34911549)
- [Air Pollutants results in increased abundance of [Ozone co-treated with Soot]] which results in increased expression of PLK4 mRNA (PMID 34911549)
- [Air Pollutants results in increased abundance of Ozone] which results in increased expression of PLK4 mRNA (PMID 34911549)
- [Air Pollutants results in increased abundance of [Ozone co-treated with Soot]] which results in decreased expression of PLLP mRNA (PMID 34911549)
- [Air Pollutants results in increased abundance of Ozone] which results in decreased expression of PLLP mRNA (PMID 34911549)
- [Air Pollutants results in increased abundance of [Ozone co-treated with Soot]] which results in decreased expression of PLOD2 mRNA (PMID 34911549)
- [Air Pollutants results in increased abundance of Ozone] which results in decreased expression of PLP1 mRNA (PMID 27106289)
- [Air Pollutants results in increased abundance of [Ozone co-treated with Soot]] which results in increased expression of PLP2 mRNA (PMID 34911549)
- [Air Pollutants results in increased abundance of [Ozone co-treated with Soot]] which results in decreased expression of PLPP1 mRNA (PMID 34911549)
- [Air Pollutants results in increased abundance of Ozone] which results in decreased expression of PLPP1 mRNA (PMID 34911549)
- [Air Pollutants results in increased abundance of [Ozone co-treated with Soot]] which results in increased expression of PLPP2 mRNA (PMID 34911549)
- [Air Pollutants results in increased abundance of [Ozone co-treated with Soot]] which results in decreased expression of PLPP3 mRNA (PMID 34911549)
- [Air Pollutants results in increased abundance of [Ozone co-treated with Soot]] which results in increased expression of PLPPR4 mRNA (PMID 34911549)
- [Air Pollutants results in increased abundance of [Ozone co-treated with Soot]] which results in increased expression of PLS1 mRNA (PMID 34911549)
- [Air Pollutants results in increased abundance of Ozone] which results in increased expression of PLS1 mRNA (PMID 34911549)
- [Air Pollutants results in increased abundance of [Ozone co-treated with Soot]] which results in decreased expression of PLSCR4 mRNA (PMID 34911549)
- [Air Pollutants results in increased abundance of Ozone] which results in decreased expression of PLSCR4 mRNA (PMID 34911549)
- [Air Pollutants results in increased abundance of [Ozone co-treated with Soot]] which results in decreased expression of PLTP mRNA (PMID 34911549)
- [Air Pollutants results in increased abundance of [Ozone co-treated with Soot]] which results in decreased expression of PLVAP mRNA (PMID 34911549)
- [Air Pollutants results in increased abundance of Ozone] which results in decreased expression of PLVAP mRNA (PMID 34911549)
- [Air Pollutants results in increased abundance of [Ozone co-treated with Soot]] which results in decreased expression of PLXDC1 mRNA (PMID 34911549)
- [Air Pollutants results in increased abundance of [Ozone co-treated with Soot]] which results in decreased expression of PLXDC2 mRNA (PMID 34911549)
- pyrazolanthrone inhibits the reaction [Ozone results in increased expression of PLXNA2 mRNA] (PMID 17460151)
- [Air Pollutants results in increased abundance of [Ozone co-treated with Soot]] which results in increased expression of PLXNB2 mRNA (PMID 34911549)
- [Air Pollutants results in increased abundance of Ozone] which results in decreased expression of PMAIP1 mRNA (PMID 27106289)
- [Air Pollutants results in increased abundance of [Ozone co-treated with Soot]] which results in increased expression of PMEPA1 mRNA (PMID 34911549)
- [Air Pollutants results in increased abundance of [Ozone co-treated with Soot]] which results in increased expression of PMF1 mRNA (PMID 34911549)
- [Air Pollutants results in increased abundance of Ozone] which results in increased expression of PMF1 mRNA (PMID 34911549)
- [Air Pollutants results in increased abundance of [Ozone co-treated with Soot]] which results in decreased expression of PMP22 mRNA (PMID 34911549)
- [Air Pollutants results in increased abundance of [Ozone co-treated with Soot]] which results in increased expression of PMS2 mRNA (PMID 34911549)
- [Air Pollutants results in increased abundance of Ozone] which results in increased expression of PMS2 mRNA (PMID 34911549)
- [Air Pollutants results in increased abundance of [Ozone co-treated with Soot]] which results in increased expression of PMVK mRNA (PMID 34911549)
- [Air Pollutants results in increased abundance of Ozone] which results in increased expression of PMVK mRNA (PMID 34911549)
- [Air Pollutants results in increased abundance of [Ozone co-treated with Soot]] which results in increased expression of PNMT mRNA (PMID 34911549)
- [Air Pollutants results in increased abundance of [Ozone co-treated with Soot]] which results in increased expression of PNO1 mRNA (PMID 34911549)
- [Air Pollutants results in increased abundance of [Ozone co-treated with Soot]] which results in increased expression of PNP2 mRNA (PMID 34911549)
- [Air Pollutants results in increased abundance of [Ozone co-treated with Soot]] which results in decreased expression of PNPLA2 mRNA (PMID 34911549)
- [Air Pollutants results in increased abundance of Ozone] which results in decreased expression of PNRC1 mRNA (PMID 34911549)
- [Air Pollutants results in increased abundance of [Ozone co-treated with Soot]] which results in increased expression of POC1A mRNA (PMID 34911549)
- [Air Pollutants results in increased abundance of [Ozone co-treated with Soot]] which results in increased expression of POC5 mRNA (PMID 34911549)
- [Air Pollutants results in increased abundance of [Ozone co-treated with Soot]] which results in decreased expression of PODXL mRNA (PMID 34911549)
- [Air Pollutants results in increased abundance of Ozone] which results in decreased expression of PODXL2 mRNA (PMID 34911549)
- [Air Pollutants results in increased abundance of [Ozone co-treated with Soot]] which results in decreased expression of POGK mRNA (PMID 34911549)
- [Air Pollutants results in increased abundance of [Ozone co-treated with Soot]] which results in increased expression of POLD1 mRNA (PMID 34911549)
- [Air Pollutants results in increased abundance of [Ozone co-treated with Soot]] which results in increased expression of POLE mRNA (PMID 34911549)
- [Air Pollutants results in increased abundance of Ozone] which results in increased expression of POLE mRNA (PMID 27106289, 34911549)
- TTPA protein affects the reaction [Ozone results in increased expression of POLE mRNA] (PMID 19555225)
